5,10-methylenetetrahydrofolate:glycine hydroxymethyltransferase
KEGG reaction R00945

[Equation]
5,10-Methylenetetrahydrofolate + Glycine + H2O <=> Tetrahydrofolate + L-Serine

[Compounds]
H2O (C00001, H2O)
Glycine (C00037, C2H5NO2)
L-Serine (C00065, C3H7NO3)
Tetrahydrofolate (C00101, C19H23N7O6)
5,10-Methylenetetrahydrofolate (C00143, C20H23N7O6)

[Substrate-product pairs]
Tetrahydrofolate / 5,10-Methylenetetrahydrofolate (RC00022)
Glycine / L-Serine (RC00112)

[Pathways]
Glycine, serine and threonine metabolism (map00260)
Cyanoamino acid metabolism (map00460)
Glyoxylate and dicarboxylate metabolism (map00630)
One carbon pool by folate (map00670)
Methane metabolism (map00680)
Metabolic pathways (map01100)
Biosynthesis of secondary metabolites (map01110)
Microbial metabolism in diverse environments (map01120)
Carbon metabolism (map01200)
Biosynthesis of amino acids (map01230)
Biosynthesis of cofactors (map01240)

[Modules]
C1-unit interconversion, prokaryotes (M00140)
C1-unit interconversion, eukaryotes (M00141)
Formaldehyde assimilation, serine pathway (M00346)
Photorespiration (M00532)
Betaine degradation, bacteria, betaine => pyruvate (M00975)

[Enzymes]
glycine hydroxymethyltransferase (EC 2.1.2.1)

[Orthologs]
glycine hydroxymethyltransferase (glyA, SHMT, K00600): human SHMT1, SHMT2; budding yeast SHM1, SHM2; Arabidopsis SHM6, SHM7, EDA36, SHM4, SHM3, SHM1, SHM2; E. coli glyA

[Cross-references]
RHEA: 15484
